Type: synthetic organic, approved drug

Targets:
- Glucocorticoid receptor [NR3C1] (agonist, selective; pIC50 9.3; human; PMID 10633034)
- Glucocorticoid receptor [NR3C1] (agonist, non-selective; pEC50 8.1; human; PMID 28937774)
- Mineralocorticoid receptor [NR3C2] (agonist, non-selective; pEC50 6.8; human; PMID 28937774)
- Progesterone receptor [PGR] (agonist, non-selective; pEC50 7.7; human; PMID 28937774)

Ligand: fluticasone propionate